A lipid-related gene of Arabidopsis thaliana (LIPID MAPS Proteome Database).

EC Number: 1.14.13.129
Catalytic Activity: Beta-carotene + 2 NADH + 2 O(2) = zeaxanthin + 2 NAD(+) + 2 H(2)O.
Disruption Phenotype: No visible phenotype when grown under normal light conditions; due to the redundancy with BCH1. Bch1 and bch2 double mutant has no visible phenotype, but lower levels of beta, beta-xanthophylls and increased beta-carotene and lutein. Cyp97c1, bch1 and bch2 triple mutant is paler and smaller than wild-type. {ECO:0000269 PubMed:12782726, ECO:0000269 PubMed:16890225}.
Function: Nonheme diiron monooxygenase involved in the biosynthesis of xanthophylls. Specific for beta-ring hydroxylations of beta-carotene. Has also a low activity toward the beta- and epsilon-rings of alpha-carotene. No activity with acyclic carotenoids such as lycopene and neurosporene. Uses ferredoxin as an electron donor (Probable). {ECO:0000305 PubMed:11587509, ECO:0000305 PubMed:12782726, ECO:0000305 PubMed:16890225, ECO:0000305 PubMed:19147649}.
Similarity: Belongs to the sterol desaturase family. {ECO:0000305}.
Subcellular Location: Plastid, chloroplast membrane {ECO:0000305}; Multi-pass membrane protein {ECO:0000305}.
Subunit: Homodimer. {ECO:0000250}.
Tissue Specificity: Expressed in leaves, flowers, stems, roots and siliques. {ECO:0000269 PubMed:11587509}.
KEGG pathways: Biosynthesis of secondary metabolites; Carotenoid biosynthesis; Metabolic pathways
GO function: carotene beta-ring hydroxylase activity (IGI); hydrolase activity (IEA); iron ion binding (IEA)
GO process: carotene metabolic process (IGI); fatty acid biosynthetic process (IEA); xanthophyll biosynthetic process (IGI)
GO component: chloroplast (IEA); integral component of membrane (IEA)
Domains: Fatty_acid_hydroxylase

This is BETA-OHASE 2, beta-carotene hydroxylase 2 (Arabidopsis thaliana).